# QorR regulon

Organism: Yersinia pestis KIM
Source: RegPrecise 3
Regulator type: Transcription factor
Regulation mode: repressor
Size: 1 genes in 1 operons
Method: comparative genomics reconstruction; positions are relative to the first gene's start codon

Regulated operons:
- qorB. Site: GTACTTACGTAAAGTGAGTAT at -119 (score 5.9). Genes: qorB (y1806): Quinone oxidoreductase 2, NAD(P)H dependent (EC 1.6.5.2).

Biological process: Energy metabolism
Regulator family: HxlR
Regulator locus tag: y1807
Regulog: QorR - Enterobacteriales
